MNXR199124: secondary-alkyl amine:NAD+ oxidoreductase (deaminating)

Reaction: NADH (MNXM10) + NH4(+) (MNXM729302) + Ketone (MNXM736418) = Secondary-alkyl amine (MNXM1562532) + NAD(+) (MNXM8) + H2O (WATER)
Mass and charge balanced.
Compounds:
- NADH (MNXM10; chebi:57945), C21H27N7O14P2, charge -2, SMILES NC(=O)C1=CN([C@@H]2O[C@H](COP(=O)([O-])OP(=O)([O-])OC[C@H]3O[C@@H](N4C=NC5=C4N=CN=C5N)[C@H](O)[C@@H]3O)[C@@H](O)[C@H]2O)C=CC1
- NH4(+) (MNXM729302; chebi:28938), H4N, charge 1, SMILES [H][N+]([H])([H])[H]
- Ketone (MNXM736418; keggC:C01450), CO*2, charge 0, SMILES [*]C([*])=O
- Secondary-alkyl amine (MNXM1562532; keggC:C22522), CH3N*2, charge 0, SMILES [*]C([*])N
- NAD(+) (MNXM8; chebi:57540), C21H26N7O14P2, charge -1, SMILES NC(=O)C1=CC=C[N+]([C@@H]2O[C@H](COP(=O)([O-])OP(=O)([O-])OC[C@H]3O[C@@H](N4C=NC5=C4N=CN=C5N)[C@H](O)[C@@H]3O)[C@@H](O)[C@H]2O)=C1
- H2O (WATER; mnx:WATER), H2O, charge 0, SMILES [H]O[H]
EC numbers: 1.4.1.28 (secondary-alkyl amine dehydrogenase [NAD(P)(+)])

The same reaction in each source database:
- KEGG R13021 (secondary-alkyl amine:NAD+ oxidoreductase (deaminating)): Secondary-alkyl amine + NAD+ + H2O <=> Ketone + NADH + Ammonia + H+
